MNXR182749: TrnRxn_cpd30716

Reaction: D-Raffinose pentahydrate (MNXM507501) [side 1] = D-Raffinose pentahydrate (MNXM507501) [side 2]
Mass and charge balanced. Transport between compartments.
Compounds:
- D-Raffinose pentahydrate (MNXM507501; seedM:cpd30716)

The same reaction in each source database:
- ModelSEED rxn39142 (TrnRxn_cpd30716): D-Raffinose pentahydrate [inside] = D-Raffinose pentahydrate [outside]
